Pathway: Secondary metabolite biosynthesis
Organism: Alternaria solani

Class: Secondary metabolite biosynthesis

Member: Cytochrome P450 monooxygenase alt1, gene alt1, UniProt Q5KTN3, EC 1.-.-.-
  Cofactors: heme
  Location: Membrane; Single-pass membrane protein
  Function: Cytochrome P450 monooxygenase; part of the gene cluster that mediates the biosynthesis of alternapyrone derivatives (PubMed:16356847). Alternapyrone is a decaketide with octa-methylation from methionine on every C2 unit except the third unit (PubMed:16356847). All the domains in the polyketide synthase alt5 are apparently involved in alternapyrone synthesis, that is, the 8 CMeT, 7 KR, 7 DH, and 4 ER reactions in the 9 KS-mediated condensation steps required for alternapyrone synthesis (PubMed:16356847). the alternapyrone produced by alt5 might be intensively modified by cytochrome P450 monooxygenases alt1, alt2 and alt3 and FAD-dependent oxidoreductase alt4 present in the alt gene cluster (PubMed:16356847).
  Evidence for the pathway: curator inference (PMID:16356847)
Member: Cytochrome P450 monooxygenase alt2, gene alt2, UniProt Q5KTN2, EC 1.-.-.-
  Cofactors: heme
  Location: Membrane; Single-pass membrane protein
  Function: Cytochrome P450 monooxygenase; part of the gene cluster that mediates the biosynthesis of alternapyrone derivatives (PubMed:16356847). Alternapyrone is a decaketide with octa-methylation from methionine on every C2 unit except the third unit (PubMed:16356847). All the domains in the polyketide synthase alt5 are apparently involved in alternapyrone synthesis, that is, the 8 CMeT, 7 KR, 7 DH, and 4 ER reactions in the 9 KS-mediated condensation steps required for alternapyrone synthesis (PubMed:16356847). the alternapyrone produced by alt5 might be intensively modified by cytochrome P450 monooxygenases alt1, alt2 and alt3 and FAD-dependent oxidoreductase alt4 present in the alt gene cluster (PubMed:16356847).
  Evidence for the pathway: curator inference (PMID:16356847)
Member: Cytochrome P450 monooxygenase alt3, gene alt3, UniProt Q5KTN1, EC 1.-.-.-
  Cofactors: heme
  Location: Membrane; Single-pass membrane protein
  Function: Cytochrome P450 monooxygenase; part of the gene cluster that mediates the biosynthesis of alternapyrone derivatives (PubMed:16356847). Alternapyrone is a decaketide with octa-methylation from methionine on every C2 unit except the third unit (PubMed:16356847). All the domains in the polyketide synthase alt5 are apparently involved in alternapyrone synthesis, that is, the 8 CMeT, 7 KR, 7 DH, and 4 ER reactions in the 9 KS-mediated condensation steps required for alternapyrone synthesis (PubMed:16356847). the alternapyrone produced by alt5 might be intensively modified by cytochrome P450 monooxygenases alt1, alt2 and alt3 and FAD-dependent oxidoreductase alt4 present in the alt gene cluster (PubMed:16356847).
  Evidence for the pathway: curator inference (PMID:16356847)
Member: FAD-linked oxidoreductase alt4, gene alt4, UniProt Q5KTN0, EC 1.-.-.-
  Cofactors: FAD
  Function: FAD-linked oxidoreductase; part of the gene cluster that mediates the biosynthesis of alternapyrone derivatives (PubMed:16356847). Alternapyrone is a decaketide with octa-methylation from methionine on every C2 unit except the third unit (PubMed:16356847). All the domains in the polyketide synthase alt5 are apparently involved in alternapyrone synthesis, that is, the 8 CMeT, 7 KR, 7 DH, and 4 ER reactions in the 9 KS-mediated condensation steps required for alternapyrone synthesis (PubMed:16356847). the alternapyrone produced by alt5 might be intensively modified by cytochrome P450 monooxygenases alt1, alt2 and alt3 and FAD-dependent oxidoreductase alt4 present in the alt gene cluster (PubMed:16356847).
  Evidence for the pathway: curator inference (PMID:16356847)
Member: Highly reducing polyketide synthase alt5, gene alt5, UniProt Q5KTM9, EC 2.3.1.-
  Cofactors: pantetheine 4'-phosphate
  Function: Highly reducing polyketide synthase; part of the gene cluster that mediates the biosynthesis of alternapyrone derivatives (PubMed:16356847). Alternapyrone is a decaketide with octa-methylation from methionine on every C2 unit except the third unit (PubMed:16356847). All the domains in the polyketide synthase alt5 are apparently involved in alternapyrone synthesis, that is, the 8 CMeT, 7 KR, 7 DH, and 4 ER reactions in the 9 KS-mediated condensation steps required for alternapyrone synthesis (PubMed:16356847). the alternapyrone produced by alt5 might be intensively modified by cytochrome P450 monooxygenases alt1, alt2 and alt3 and FAD-dependent oxidoreductase alt4 present in the alt gene cluster (PubMed:16356847).
  Evidence for the pathway: experimental (PMID:16356847)
